Reaction: 3'-phosphoadenylyl-sulfate:aliphatic desulfoglucosinolate sulfonotransferase
KEGG reaction R13797

## Equation
3'-Phosphoadenylyl sulfate + Aliphatic desulfoglucosinolate <=> Adenosine 3',5'-bisphosphate + Aliphatic glucosinolate
